Thiol group of chemicals interact with sulfuhydryl groups of proteins to form thiol adducts
Key event 1462, AOP-Wiki

Level of organisation: Molecular
Downstream events: Inhibition of lysyl oxidase

Part of:
- Inhibition of lysyl oxidase leading to enhanced chronic fish toxicity (AOP 242, as molecular initiating event)